Transcription factor: KLF10 (KLF transcription factor 10)
Species: Homo sapiens
Database: OmniPath curated transcription factor targets

Targets, with the resources that list them (8):
- EGFR (epidermal growth factor receptor): CollecTRI, DoRothEA, ExTRI, NTNU.Curated, TRRUST; PMID 22025675
- PTGS1 (prostaglandin-endoperoxide synthase 1): CollecTRI, DoRothEA, ExTRI, NTNU.Curated, TRRUST; PMID 23178857
- CDKN1A (cyclin dependent kinase inhibitor 1A): ARACNe-GTEx, CollecTRI, DoRothEA, TRRUST; PMID 12173049
- SERPINE1 (serpin family E member 1): CollecTRI, DoRothEA, TRRUST; PMID 12173049
- STMN1 (stathmin 1): CollecTRI, DoRothEA, TRRUST; PMID 18930345
- FGFR1 (fibroblast growth factor receptor 1): CollecTRI, DoRothEA, ExTRI, NTNU.Curated, TRRUST; PMID 23569208
- TGFBI (transforming growth factor beta induced): CollecTRI, SIGNOR; PMID 18359287
- ITGAD (integrin subunit alpha D): CollecTRI, DoRothEA, ExTRI, GOA, NTNU.Curated, TRRUST; PMID 15087465, 15561714
